HOMER2 (Homo sapiens): relations recorded in Comparative Toxicogenomics Database
Gene-to-gene relations here were derived automatically, often by joining two papers through a shared chemical. They need not mean that one gene acts on the other.

HOMER2 has its expression controlled by ESR2 [PMID 20404318]; PPARA [PMID 19710929].
HOMER2 is affected by 17beta-estradiol [PMID 20404318]; 17beta-hydroxy-5alpha-androstan-3-one [PMID 29581250]; Aflatoxin B2 alpha [PMID 30157460]; Arsenic Trioxide [PMID 29633893]; CGP 52608 [PMID 28238834]; Lactic Acid [PMID 30851411]; Licochalcone B [PMID 33647349]; Resveratrol [PMID 18586690]; aflatoxin B1 [PMID 19770486, 20106945, 22100608, 30157460, 31555880, 33354967]; arsenite(3-) [PMID 23974009]; belinostat [PMID 26272509]; benzo[a]pyrene [PMID 20106945, 21715664, 30157460, 31555880, 32234424]; bis(2-ethylhexyl) phthalate [PMID 28412506, 31163220]; butanal [PMID 26079696]; calcitriol [PMID 26485663]; cisplatin [PMID 27392435]; copper(II) sulfate [PMID 19549813]; cyclosporin A [PMID 20106945, 25562108, 27989131]; deguelin [PMID 33512557]; doxorubicin [PMID 29803840]; genistein [PMID 15378649]; pentanal [PMID 26079696]; phenylmercury acetate [PMID 26272509]; picoxystrobin [PMID 33512557]; pirinixic acid [PMID 19710929].
HOMER2 is affected by raloxifene hydrochloride [PMID 14699072]; sodium arsenite [PMID 34032870, 37682722]; tamoxifen [PMID 14699072, 15590111]; tebuconazole [PMID 30458266]; temozolomide [PMID 31758290]; triclosan [PMID 30510588]; valproic acid [PMID 23179753, 26272509, 28001369, 29154799].
HOMER2 is in a complex with RORA.